NCR3: innate immunity interactions
Curated in InnateDB. Organism: Homo sapiens.

- NCR3 interacts with NCR3LG1 (physical association). surface plasmon resonance array, PMID 21422170; x-ray crystallography, PMID 21422170